Diagrams demonstrating the processing of Okazaki fragments
Direct Visualization of RNA-DNA Primer Removal from Okazaki Fragments Provides Support for Flap Cleavage and Exonucleolytic Pathways in Eukaryotic Cells. Bochao Liu, et al. J Biol Chem. 2017 Mar 24;292(12):4777-4788. PMC5377794, F6

Diagrams demonstrating the processing of Okazaki fragments. The flap pathway and the exonuclease pathway for the removal of RNA-DNA primers from Okazaki fragments are shown. i, the RNase H2- and Exo1-mediated exonuclease pathway. The RNA-DNA primers are directly hydrolyzed by RNase H2 and Exo1. DNA pol δ catalyzes DNA synthesis to fill in the remaining DNA gaps generated by RNA-DNA primer removal. Finally, DNA ligase I (Lig I) seals the nicks, and an intact lagging strand is generated. ii, the long flap pathway. The RNA-DNA primers are first displaced by pol δ-mediated displacement DNA synthesis and subsequently generate long flap structures that are coated by RPA. Dna2 first comes to cleave the long flaps, which leaves a flap of 5–7 nt. Then Fen1 cleaves the remaining short flaps to generate ligatable nicks. iii, the short flap pathway. The pol δ-mediated displacement DNA synthesis creates a short flap, and this short flap is cleaved by Fen1. Through a few cycles, the RNA-DNA primer is completely removed.

Text mining of the figure suggests these Homo sapiens genes: DNA2, FEN1, EXO1, POLE
